Relations of Homo sapiens COL1A1 in Comparative Toxicogenomics Database, through Pathway Commons
Gene-to-gene relations here were derived automatically, often by joining two papers through a shared chemical. They need not mean that one gene acts on the other.

COL1A1 changes the state of BTK; NCF1; PLCG2; PTPN11; SYK; VAV1.
COL1A1 has its expression controlled by ABCB4; ABL1; ACTA2 [PMID 27477297]; CASR [PMID 19781536]; CTNNB1 [PMID 35115509]; DEFA1; DEFA1B; DKK1 [PMID 29163160]; IGF1R [PMID 23094148]; IGFBP5 [PMID 17595320]; IL1B; IL6; INS [PMID 26435214, 26739621, 26806094, 29535048]; ITGAV [PMID 31932644]; LEP; MAPK1 [PMID 17030193]; MAPK3 [PMID 17030193]; MIR101-1 [PMID 28726637]; MIR30E [PMID 31697999]; MMP14 [PMID 18055817]; NFE2L2 [PMID 27477297]; NLRC5 [PMID 26806094]; NOG [PMID 27188386]; NR0B2 [PMID 19593819]; NR1I2 [PMID 22790967].
COL1A1 has its expression controlled by PPARG [PMID 17030193]; PPP2CA [PMID 21151953]; PRKCD [PMID 17030193]; PTHLH [PMID 25035110]; RHOA [PMID 23517783]; SIRT1 [PMID 26435214]; SULF1 [PMID 29673857]; TGFB1 [PMID 20864298, 30165855]; TGFB2; TIMP2 [PMID 18055817].
COL1A1 has its state changed by ABCB1 [PMID 15112361, 19814765]; AGL [PMID 24700805, 24802182]; AHR [PMID 8738555, 24802182]; DEFA1; DEFA1B; DEK [PMID 24802182, 28558019]; ESR1 [PMID 24802182, 31520823]; FAM66C [PMID 24802182, 34418280]; FGF21 [PMID 15902306, 24802182]; G3BP1 [PMID 24802182, 35945655]; HIF1A [PMID 23423382]; HNF1B [PMID 24802182, 32623698]; IGF1 [PMID 24802182, 29330302]; INS [PMID 3511099, 7956951, 8725009, 8895337, 9589670, 11162573 and 20 more]; KCND2 [PMID 24802182, 34418280]; LPL [PMID 20628023, 24802182]; MIR23B [PMID 24802182, 34418280]; NAT2 [PMID 24802182]; NR0B2 [PMID 22062806, 24802182]; NR1I2 [PMID 24204015, 24802182, 26616219]; NUPR1 [PMID 16822955, 24802182]; PKM [PMID 22574221, 24802182]; PON2 [PMID 16185677, 24802182]; PPARA [PMID 20404010, 24802182]; PPARG [PMID 24802182, 32623698].
COL1A1 has its state changed by RBP4 [PMID 24802182, 31228551]; RETN [PMID 14671216, 24802182]; RNASEL [PMID 24651439, 24802182]; SGK2 [PMID 24204015, 24802182]; SLC22A1 [PMID 19814765, 24947867]; SLC2A1 [PMID 21265952, 23615963, 24802182]; SLC5A1 [PMID 23927891, 24802182]; SLCO1A2 [PMID 19814765, 24947867]; SLCO1B1 [PMID 19814765, 24947867]; SLCO1B3 [PMID 19814765, 24947867]; SLCO2A1 [PMID 19814765, 24947867]; SLCO2B1 [PMID 19814765, 24947867]; SLCO5A1 [PMID 19814765, 24947867]; TGFB1; TNF [PMID 7956951, 20943792, 24802182]; YWHAZ [PMID 24802182, 35945655].
COL1A1 is affected by (+)-Tetrandrine [PMID 27235791]; (+)-schisandrin B [PMID 31697999]; (-)-epigallocatechin 3-gallate [PMID 20706672]; 1-stearoyl-2-arachidonoyl-sn-glycerol [PMID 27936102]; 17beta-estradiol [PMID 15902152, 19484750, 23094148, 30165855, 32145629]; 2,2',4,4'-Tetrabromodiphenyl ether [PMID 19095052]; 2,3,7,8-tetrachlorodibenzodioxine [PMID 15034205, 15328365, 16611356, 17942748, 18670907, 20067830 and 12 more]; 2-(2-amino-3-methoxyphenyl)chromen-4-one [PMID 11576339, 17030193, 38000455]; 2-hydroxyethyl methacrylate [PMID 20668299]; 2-trans,6-trans,10-trans-geranylgeranyl diphosphate [PMID 16575855]; 20-HETE [PMID 36368619]; 24,25-Dihydroxyvitamin D [PMID 27936102]; 3,3',5,5'-tetrabromobisphenol A [PMID 33476716]; 3-isobutyl-1-methyl-7H-xanthine [PMID 26435214, 26739621, 26806094, 29535048]; 4,4'-sulfonyldiphenol [PMID 35405288]; 4-hydroxynon-2-enal [PMID 14672615]; 5'-S-methyl-5'-thioadenosine [PMID 15983038]; 5-aza-2'-deoxycytidine [PMID 19424577, 23300844]; 5-azacytidine [PMID 22841775]; 6alpha-methylprednisolone [PMID 19192274]; 8'-apo-beta,psi-caroten-8'-al [PMID 17034753]; 9-cis-retinoic acid [PMID 17034753]; AICA ribonucleotide [PMID 27688165]; AM-251 [PMID 27936102]; ATP [PMID 32721574].
COL1A1 is affected by Archazolid B [PMID 25218289]; Arsenic Trioxide [PMID 19364129, 24762191, 30317545, 35276128]; Bisphenol B [PMID 34186270]; Boron [PMID 21625915]; Carbaprostacyclin [PMID 27936102]; Chitosamine [PMID 18321735]; Copper [PMID 30911355]; DDT [PMID 22902829, 30207508]; Didecyldimethylammonium [PMID 32763356]; Glucosamine [PMID 18321735]; Glucose [PMID 24802182, 28700904, 29163160, 38000455]; Icaritin [PMID 34153405]; L-ascorbic acid [PMID 214345, 1323838, 2537773, 2543975, 3227018, 4346946 and 18 more]; L-ascorbic acid 2-phosphate [PMID 22066831, 34562440, 34575692]; N-[2-(4-bromocinnamylamino)ethyl]isoquinoline-5-sulfonamide [PMID 11576339]; N-acetyl-1,4-benzoquinone imine [PMID 28286204, 29355602]; N-acetyl-L-cysteine [PMID 11710721, 17602960]; N-oleoyldopamine [PMID 27936102]; N-palmitoyl dopamine [PMID 27936102]; Osajin [PMID 20706672]; Pentoxifylline [PMID 18207697]; Phosphorus [PMID 17715259]; Polystyrenes [PMID 11216681, 37022104]; Pomiferin [PMID 20706672]; Resveratrol [PMID 19167446, 19228061, 22086758, 23262250, 23557933, 23815229 and 7 more].
COL1A1 is affected by Rosiglitazone [PMID 17148569, 19397913, 21172411]; Rosmarinic Acid [PMID 27235791, 28789951]; S-Adenosyl-L-methionine [PMID 15983038, 16996477]; S-adenosyl-L-homocysteine [PMID 15983038]; SB 203580 [PMID 18253093, 27235791]; Shikonin [PMID 25591861]; Sinomenine [PMID 37436133]; U0126 [PMID 15331595, 28987794]; Vanadium [PMID 19000753]; Verapamil [PMID 34217686]; Vitamin D metabolite [PMID 33309619]; Y-27632 [PMID 21439370, 23517783, 30682444]; acetaldehyde [PMID 17030193]; acrolein [PMID 32699268, 32845096]; actinomycin D [PMID 11216681, 18253093]; aldehyde [PMID 25014914]; all-trans-4-oxoretinoic acid [PMID 17034753]; all-trans-4-oxoretinol [PMID 17034753]; all-trans-retinoic acid [PMID 12969142, 17034753, 20530235, 21274875, 21934132, 23724009]; all-trans-retinol [PMID 15962303, 17034753]; alpha-pinene [PMID 32699268]; aluminium oxide [PMID 12209937]; andrographolide [PMID 29355602]; antimycin A [PMID 33512557]; atorvastatin [PMID 17252541].
COL1A1 is affected by atrazine [PMID 22378314]; azathioprine [PMID 19192274]; azelastine [PMID 8919039]; baicalein [PMID 30201452]; benzo[a]pyrene [PMID 15034205, 20106945, 21569818, 21632981, 21839799, 22228805 and 3 more]; benzo[a]pyrene diol epoxide I [PMID 19150397, 20382639]; berberine [PMID 26478571]; beta-carotene [PMID 17034753]; bisphenol A [PMID 32145629, 33376534, 34186270, 35051763]; bisphenol F [PMID 34186270]; bleomycin A2; boron nitride [PMID 30644070]; bucladesine [PMID 11576339, 16430859]; butanal [PMID 26079696]; cadmium dichloride [PMID 15499971, 20478370, 24527689, 25993096, 28341147, 33453195 and 1 more]; calcitriol [PMID 16002434, 16813520, 17595320, 28105418]; calcium dichloride [PMID 25824407]; calcium dihydroxide [PMID 22083529]; cannabidiol [PMID 32656944, 33872753]; carbamazepine [PMID 25979313]; casticin [PMID 27862857]; ceruletide [PMID 22280800, 25035110]; chelator [PMID 30911355]; chloramphenicol [PMID 22083529]; chlorogenic acid [PMID 20706672].
COL1A1 is affected by chlorothalonil [PMID 32289622]; ciglitazone [PMID 27936102]; cisplatin [PMID 23300844, 27392435]; clothianidin [PMID 29044138]; cordycepin [PMID 34575692]; crocidolite asbestos [PMID 11250057, 18192500, 18687144, 23634900]; cyclosporin A [PMID 27989131, 34681664]; cytarabine [PMID 21198554]; cytochalasin D [PMID 23517783]; dexamethasone [PMID 16430859, 26435214, 26739621, 26806094, 29535048, 34562440 and 1 more]; diallyl trisulfide [PMID 34995734]; diazepam [PMID 19114084]; diiodine [PMID 22083529]; dimethylarsinous acid [PMID 16507463, 23876855]; diminazene diaceturate [PMID 29977014]; dioxygen [PMID 11981751, 21439370, 22363622, 23423382, 23517783, 24205000 and 1 more]; dipyridamole [PMID 11576339]; divanadium pentaoxide [PMID 17459161]; dizocilpine maleate [PMID 28987794]; dorsomorphin [PMID 27188386]; doxorubicin [PMID 29803840]; endosulfan [PMID 16475185, 22902829]; entinostat [PMID 26272509, 27188386]; ethyl methanesulfonate [PMID 23649840]; excitatory amino acid agonist [PMID 28987794].
COL1A1 is affected by excitatory amino acid antagonist [PMID 28987794]; fenofibrate [PMID 19593819]; fenvalerate [PMID 20230880]; fluoride salt [PMID 30890376]; fonofos [PMID 22847954]; gemcitabine [PMID 35115509]; genistein [PMID 11749858, 22228119]; glycerol 2-phosphate [PMID 34562440, 34575692]; glyoxal [PMID 28760545]; guaiazulene [PMID 20854889]; heptachlor [PMID 22902829]; hexadecanoic acid [PMID 26187275]; hydralazine [PMID 8941590, 17183730]; hydrogen peroxide [PMID 22083529, 23022513, 25130202]; hydroquinone [PMID 18055817]; imatinib methanesulfonate [PMID 17030193]; indometacin [PMID 8971655]; isoflavones [PMID 16365062]; isorhamnetin [PMID 27151496]; levonorgestrel [PMID 19074003]; magnesium atom [PMID 12209937]; malonaldehyde [PMID 28760545]; melatonin [PMID 38000455]; menadione [PMID 19675304]; menaquinone [PMID 19675304].
COL1A1 is affected by mercury dibromide [PMID 26272509, 27188386]; methotrexate [PMID 17379860, 19192274, 27605418]; methyl methanesulfonate [PMID 23649840]; methylarsonous acid [PMID 16507463]; methylmercury chloride [PMID 23179753, 26272509, 27188386, 28001369]; methylparaben [PMID 28382686]; mevalonic acid [PMID 16575855]; myo-inositol hexakisphosphate [PMID 38000455]; myricitrin [PMID 25130202]; nickel atom [PMID 19781536]; niclosamide [PMID 35115509]; nicotinamide [PMID 25707573]; obeticholic acid [PMID 15980055, 27939613]; olanzapine [PMID 25821032]; oleamide [PMID 16475185]; oleic acid [PMID 26187275, 32918399]; ozone [PMID 8018336, 9820643, 16716893, 31626304, 32699268, 32845096 and 1 more]; p-cresol sulfate [PMID 23325087]; paclitaxel [PMID 19682730]; pamidronate [PMID 19597852]; panobinostat [PMID 27188386]; paracetamol [PMID 21420995, 33387578]; paraquat [PMID 17215068, 19969051, 20035857, 21921364, 24893116, 25304964 and 9 more]; parathion [PMID 22847954]; paricalcitol [PMID 17715259].
COL1A1 is affected by pentanal [PMID 26079696]; phenol [PMID 22083529]; phenylmercury acetate [PMID 26272509, 27188386]; phenytoin [PMID 8971655, 14741686]; picoxystrobin [PMID 33512557]; pirfenidone [PMID 27235791]; piroxicam [PMID 19192274]; poly(ethylene) [PMID 11216681]; potassium dichromate [PMID 23718831]; prednisolone [PMID 19192274]; progesterone [PMID 18070364, 23012394]; propanal [PMID 26079696]; prostaglandin E2 [PMID 8971655]; pyrrolidine dithiocarbamate [PMID 34575692]; quartz [PMID 27381660, 36053221, 37399107]; quercetin [PMID 11749858, 12580099, 19814765, 21216973, 22871832, 27601294]; rottlerin [PMID 17030193]; rutin [PMID 34562440]; saralasin [PMID 20035857]; selenomethylselenocysteine [PMID 18514395]; silicon dioxide [PMID 22300531, 22431001, 32721576]; silver molecular entity [PMID 29703973]; simvastatin [PMID 10412775, 14973129, 16274305, 16575855, 17252541, 20417880]; sodium arsenite [PMID 16507463, 18812580, 21925251, 28589171, 29044176, 29301061 and 3 more]; sodium aurothiomalate [PMID 19192274].
COL1A1 is affected by sodium chloride [PMID 23634900, 37992803]; sorafenib [PMID 21360571, 32918399]; stattic [PMID 25740948]; sulforaphane [PMID 31838189]; sunitinib [PMID 24321339, 27235791, 31533062]; tacrolimus hydrate [PMID 29362864]; terbufos [PMID 22847954]; testosterone enanthate [PMID 17440010]; testosterone undecanoate [PMID 19074003]; tetrachloromethane [PMID 11481614, 12540776, 12632512, 15056808, 15860571, 16118408 and 64 more]; tetramethylpyrazine [PMID 27477297]; tetrathiomolybdate(2-) [PMID 37290678]; theophylline [PMID 16430859]; thymoquinone [PMID 27688165]; titanium atom [PMID 11216681]; trans-methylferulate [PMID 30543783]; trichostatin A [PMID 24935251, 26272509, 27188386, 28542535]; triclosan [PMID 31714634, 34681664]; troglitazone [PMID 18253093]; tungsten molecular entity [PMID 28666766]; valproic acid [PMID 15901671, 17183730, 23179753, 24896083, 25979313, 26272509 and 4 more]; volatile organic compound [PMID 32699268]; zoledronic acid [PMID 19597852, 28871336].
COL1A1 is in a complex with BRD4; CEBPZ; SP1.